probable transporter (PA1491)

Organism: Pseudomonas aeruginosa PAO1
Location: Cytoplasmic Membrane
General function: ethanolamine transport
Specific function: ethanolamine transmembrane transporter activity